Organism: Homo sapiens

Complexes listed under this subunit:
- [this subunit] x4 [PDB; PDB:1yz1, PDB:3ebm, PDB:5o9m, PDB:6ize, PDB:5o9l]
- tubulin complex: MAPT, [this subunit], BICD1 [Compleat; PMID 15162379, 8642405]

Subunit: TPT1